Operon: yhcADE
Species: Escherichia coli K-12 MG1655
Database: RegulonDB 14.5
Location: 3362112-3366929, forward strand
Promoter sequences: the transcription start is the capital letter

Genes in order:
1. yhcA (b3215): putative fimbrial chaperone YhcA
2. yhcD (b3216): putative fimbrial usher protein YhcD
3. yhcE (b4569): putative uncharacterized protein YhcE

Transcription units:
- yhcA, yhcD, yhcE. Weak evidence.
